KRT32 (Homo sapiens): relations recorded in Comparative Toxicogenomics Database
This database curates links between chemicals and genes. Its gene-to-gene pairs are inferred by rule, often only because both genes are linked to the same chemical, so the cited papers may not show a direct effect.

KRT32 is affected by 5-azacytidine [PMID 20823114]; CGP 52608 [PMID 28238834]; Resveratrol [PMID 23557933]; all-trans-retinoic acid [PMID 23830798]; benzo[a]pyrene [PMID 27901495]; decabromodiphenyl ether [PMID 24834073]; sodium arsenite [PMID 16014739, 34032870].
KRT32 is in a complex with RORA.